Reaction: (2E)-octenal + NADP(+) + H2O = (2E)-octenoate + 2 H(+) + NADPH
Mass and charge balanced.

The same reaction in each source database:
- Rhea: (2E)-octenal + NADP(+) + H2O = (2E)-octenoate + NADPH + 2 H(+)
- SABIO-RK: H2O + NADP+ + trans-2-Octenal = H+ + NADPH + trans-2-Octenoic acid

Names: aldehyde dehydrogenase [NAD(P)(+)]
EC numbers: 1.2.1.5 (aldehyde dehydrogenase [NAD(P)(+)])
Source identifiers: Rhea 59916, SABIO-RK 7333
MetaNetX MNXR133378
